Organism: Homo sapiens
Source: DisGeNet, disease

Members (3):
MTOR, TSC1, TSC2

Category: FOCAL CORTICAL DYSPLASIA, TYPE IIB